Vacuolar secretion pathways

Organism: Plasmodium falciparum 3D7
Source: Malaria Parasite Metabolic Pathways (MPMP)

Category: Physiology > Protein Export

Proteins in the map:
- PF3D7_0501100: co-chaperone j domain protein jdp
- PF3D7_0831700: PfHsp70-x
- PF3D7_1465700: plasmepsin viii, putative
